Organism: Homo sapiens
Source: DisGeNet, disease

Members (2):
TNFRSF11A, TNFRSF11B

Category: Hyperphosphatasemia with bone disease